MNXR202658: reaction in the MetaNetX namespace

Reaction: CMP + a ganglioside GQ1c + H(+) = CMP-N-acetyl-beta-neuraminate + a ganglioside GT1c
Mass and charge balanced.
Compounds:
- CMP (MNXM1103302; chebi:60377), C9H12N3O8P, charge -2, SMILES NC1=NC(=O)N([C@@H]2O[C@H](COP(=O)([O-])[O-])[C@@H](O)[C@H]2O)C=C1
- a ganglioside GQ1c (MNXM163285; chebi:90513), C74H114N6O55*2, charge -4, SMILES [*]C(=O)N[C@@H](CO[C@@H]1O[C@H](CO)[C@@H](O[C@@H]2O[C@H](CO)[C@H](O[C@@H]3O[C@H](CO)[C@H](O)[C@H](O[C@@H]4O[C@H](CO)[C@H](O)[C@H](O[C@]5(C(=O)[O-])C[C@H](O)[C@@H](NC(C)=O)[C@H]([C@H](O)[C@H](O)CO)O5)[C@H]4O)[C@H]3NC(C)=O)[C@H](O[C@]3(C(=O)[O-])C[C@H](O)[C@@H](NC(C)=O)[C@H]([C@H](O)[C@@H](CO)O[C@]4(C(=O)[O-])C[C@H](O)[C@@H](NC(C)=O)[C@H]([C@H](O)[C@@H](CO)O[C@]5(C(=O)[O-])C[C@H](O)[C@@H](NC(C)=O)[C@H]([C@H](O)[C@H](O)CO)O5)O4)O3)[C@H]2O)[C@H](O)[C@H]1O)[C@@H]([*])O
- H(+) (MNXM1; mnx:PROTON), H, charge 1, SMILES [H+]
- CMP-N-acetyl-beta-neuraminate (MNXM1103953; chebi:57812), C20H29N4O16P, charge -2, SMILES CC(=O)N[C@H]1[C@H]([C@H](O)[C@H](O)CO)O[C@](OP(=O)([O-])OC[C@H]2O[C@@H](N3C=CC(N)=NC3=O)[C@H](O)[C@@H]2O)(C(=O)[O-])C[C@@H]1O
- a ganglioside GT1c (MNXM742666; chebi:141743), C63H98N5O47*2, charge -3, SMILES [*]C(=O)N[C@@H](CO[C@@H]1O[C@H](CO)[C@@H](O[C@@H]2O[C@H](CO)[C@H](O[C@@H]3O[C@H](CO)[C@H](O)[C@H](O[C@@H]4O[C@H](CO)[C@H](O)[C@H](O)[C@H]4O)[C@H]3NC(C)=O)[C@H](O[C@]3(C(=O)[O-])C[C@H](O)[C@@H](NC(C)=O)[C@H]([C@H](O)[C@@H](CO)O[C@]4(C(=O)[O-])C[C@H](O)[C@@H](NC(C)=O)[C@H]([C@H](O)[C@@H](CO)O[C@]5(C(=O)[O-])C[C@H](O)[C@@H](NC(C)=O)[C@H]([C@H](O)[C@H](O)CO)O5)O4)O3)[C@H]2O)[C@H](O)[C@H]1O)[C@@H]([*])O

The same reaction in each source database:
- Rhea 77435: a ganglioside GT1c + CMP-N-acetyl-beta-neuraminate = a ganglioside GQ1c + CMP + H(+)
